Organism: Theileria annulata Ankara
Source: Library of Apicomplexan Metabolic Pathways (LAMP)

Enzymes:
- Acetoacetyl-CoA reductase; EC Number: 1.1.1.36; Gene id: TA10920
- Acetoacetyl-CoA reductase; EC Number: 1.1.1.36; Gene id: TA10925
- Peptide alpha-N-acetyltransferase; EC Number: 2.3.1.88; Gene id: TA09345
- Peptide alpha-N-acetyltransferase; EC Number: 2.3.1.88; Gene id: TA10830
- Acetyl-CoA C-acetyltransferase; EC Number: 2.3.1.9
- Missing in annotation
- Aspartate transaminase; EC Number: 2.6.1.1; Gene id: TA12970
- Pyruvate kinase; EC Number: 2.7.1.40; Gene id: TA11540
- Phosphoenolpyruvate carboxylase; EC Number: 4.1.1.31; Gene id: Missing in annotation
- PEP carboxykinase; EC Number: 4.1.1.49; Gene id: TA20590
- Carbonic anhydrase; EC Number: 4.2.1.1; Gene id: TA13045
- Acetate-CoA ligase/Acetyl-CoA synthetase; EC Number: 6.2.1.1; 6.2.1.13; Gene id: TA07295
- PEP/Pi transporter; EC Number: none; Gene id: TA06475

Pathway name: Pyruvate metabolism

The Piroplasma pathway of Pyruvate metabolism differs from the pathway of Plasmodium falciparum and Toxoplasma gondii in many aspects. The main difference between Piroplasma and Toxoplasma is the absence of the pyruvate dehydrogenase complex. The pathway of pyruvate metabolism in Apicomplexa has five separate components.
- Pyruvate oxidation into acetyl-CoA – In Plasmodium and Toxoplasma, pyruvate oxidation is catalysed by the pyruvate dehydrogenase complex of apicoplast. This oxidation is catalysed by the pyruvate:NADP(+) oxidoreductase in Cryptosporidia. The genes coding for both the enzymes are absent in Theileria and Babesia suggesting the absence of this capability.
- Anaplerotic (filling up) reactions – As the intermediates of citrate cycle are used up in biosynthetic reactions, oxaloacetate will be used up and need to be replenished. The enzymes PEP carboxykinase (both Toxoplasma and Plasmodium), PEP carboxylase (Plasmodium and Cryptosporidia) and pyruvate carboxylase (Toxoplasma) catalyse synthesis of oxaloacetate. Of these, the first two do not require energy source as they break energy rich phosphoenolpyruvate, whereas last enzyme require energy in the form of ATP. PEP carboxykinase and PEP carboxylase are present in the genome of Babesia bovis, whereas PEP carboxylase is missing in the genomes of Theileria parva and Theileria annulata. The study by Kiama et al demonstrated the presence of activities of PEP carboxykinase and pyruvate carboxylase in T. parva schizont. They also observed 11-fold higher activity of pyruvate carboxylase than PEP carboxykinase [1]. The gene for pyruvate carboxylase is missing in the gene models of all three Piroplasma species. The oxaloacetate synthesised can be converted to malate with the action of malate dehydrogenase. Malate dehydrogenase is present in Plasmodium, Toxoplasma, Neospora, Cryptosporidium, Theileria and Babesia species.
- Acetyl-CoA synthase and acetyltransferases - Acetyl-CoA synthase, acetate-CoA ligase, acetoacetyl-CoA reductase and peptide alpha-N-acetyltransferase are the other enzymes of this pathway present in apicomplexan species. The enzyme acetyl-CoA C-acetyltransferase is present in Babesia bovis, but missing in the gene models of Theileria species.
- Fermentation reactions – The genes coding for the enzymes pyruvate decarboxylase, bifunctional aldehyde/alcohol dehydrogenase and alcohol dehydrogenase are present in Cryptosporidia genomes and absent in other apicomplexan genomes including those of Piroplasma species.
- Alanine synthesis – The enzymes alanine dehydrogenase and alanine transaminase which catalyse alanine biosynthesis from pyruvate are present in Toxoplasma gondii and Neospora caninum. This metabolic capability is absent in Plasmodium and Cryptosporidium species. Kiama et al demonstrated relatively high activity of alanine transaminase in T. parva schizont [1]. The presence of the activity of an enzyme transaminating pyruvate to alanine was also observed in Babesia rodhaini [2]. However, the gene for alanine transaminase is missing in the gene models of Piroplasma species and not added to the pathway here.

Sources and fates of metabolites:
- substrate Phosphoenolpyruvate, from Glycolysis
- product Malate, used in Host
- substrate L-Glutamate, from Glutamate metabolism
- product Aspartate, used in Glutamate metabolism
- substrate CoA, from CoA biosynthesis
- product 2-oxoglutarate, used in Tricarboxylic acid (TCA) cycle, Glutamate metabolism
- substrate Acetyl-CoA, from Tricarboxylic acid (TCA) cycle
- product Acetyl-CoA, used in Tricarboxylic acid (TCA) cycle
